MNXR143935: loganetin glucosyltransferase

Reaction: UDP (MNXM1102128) + loganin (MNXM1570) + H(+) (MNXM1) = UDP-alpha-D-glucose (MNXM1364019) + loganetin (MNXM148328)
Mass and charge balanced.
Compounds:
- UDP (MNXM1102128; chebi:58223), C9H11N2O12P2, charge -3, SMILES O=C1C=CN([C@@H]2O[C@H](COP(=O)([O-])OP(=O)([O-])[O-])[C@@H](O)[C@H]2O)C(=O)N1
- loganin (MNXM1570; chebi:15771), C17H26O10, charge 0, SMILES COC(=O)C1=CO[C@@H](O[C@@H]2O[C@H](CO)[C@@H](O)[C@H](O)[C@H]2O)[C@@H]2[C@@H](C)[C@@H](O)C[C@H]12
- H(+) (MNXM1; mnx:PROTON), H, charge 1, SMILES [H+]
- UDP-alpha-D-glucose (MNXM1364019; chebi:58885), C15H22N2O17P2, charge -2, SMILES O=C1C=CN([C@@H]2O[C@H](COP(=O)([O-])OP(=O)([O-])O[C@H]3O[C@H](CO)[C@@H](O)[C@H](O)[C@H]3O)[C@@H](O)[C@H]2O)C(=O)N1
- loganetin (MNXM148328; chebi:195298), C11H16O5, charge 0, SMILES COC(=O)C1=CO[C@@H](O)[C@@H]2[C@@H](C)[C@@H](O)C[C@H]12
EC numbers: 2.4.1

The same reaction in each source database:
- MetaCyc RXN-15240 (loganetin glucosyltransferase): UDP-alpha-D-glucose + loganetin => loganin + UDP + H+
- ModelSEED rxn43266 (loganetin glucosyltransferase): UDP-glucose + loganetin = UDP + Loganin
